pathway: Tyrosine metabolism

ModelSEED model template for archaea, version 6. Each reaction is followed by the functional roles that bring it into a model.

O2 + 2 p-hydroxyphenylpyruvate => 2 CO2 + 2 4-Hydroxyphenylacetate (rxn00033; conditional)
NADH + O2 + H+ + 4-Hydroxyphenylacetate => H2O + NAD + Homogentisate (rxn01820; conditional)
O2 + Homogentisate => H+ + 4-Maleylacetoacetate (rxn01825; conditional)
  requires: Homogentisate 1,2-dioxygenase (EC 1.13.11.5)
4-Maleylacetoacetate <=> Fumarylacetoacetate (rxn02276; conditional)
  requires: Maleylacetoacetate isomerase (EC 5.2.1.2)
H+ + Fumarate + Acetoacetate <=> H2O + Fumarylacetoacetate (rxn00993; conditional)
  requires: Fumarylacetoacetate hydrolase family protein AND Fumarylacetoacetase (EC 3.7.1.2)
H2O2 + 2 L-Diiodotyrosine <=> 2 H2O + T4 + Dehydroalanine (rxn02295; conditional)
NADH + O2 + H+ + 3-Hydroxyphenylacetate => H2O + NAD + Homoprotocatechuate (rxn02363; conditional)
  requires: 4-hydroxyphenylacetate 3-monooxygenase (EC 1.14.13.3)
O2 + Homoprotocatechuate => H+ + 5-Carboxymethyl-2-hydroxymuconic semialdehyde (rxn02366; conditional)
  requires: 3,4-dihydroxyphenylacetate 2,3-dioxygenase (EC 1.13.11.15)
H2O + NAD + 5-Carboxymethyl-2-hydroxymuconic semialdehyde => NADH + 2 H+ + 5-Carboxymethyl-2-hydroxymuconate (rxn03055; conditional)
  requires: 5-carboxymethyl-2-hydroxymuconate semialdehyde dehydrogenase (EC 1.2.1.60)
5-Carboxymethyl-2-hydroxymuconate <=> 5-Carboxy-2-oxohept-3-enedioate (rxn03040; conditional)
  requires: 5-carboxymethyl-2-hydroxymuconate delta-isomerase (EC 5.3.3.10)
H+ + 5-Carboxy-2-oxohept-3-enedioate => CO2 + 2-Hydroxyhepta-2,4-dienedioate (rxn03041; conditional)
  requires: 2-hydroxyhepta-2,4-diene-1,7-dioate isomerase (EC 5.3.3.-) OR 5-carboxymethyl-2-oxo-hex-3- ene-1,7-dioate decarboxylase (EC 4.1.1.68)
H2O + 2-Hydroxyhepta-2,4-dienedioate <=> 2,4-Dihydroxyhept-2-enedioate (rxn04706; conditional)
2,4-Dihydroxyhept-2-enedioate => H2O + 2-Oxohept-3-enedioate (rxn02883; conditional)
  requires: 2-oxo-hepta-3-ene-1,7-dioic acid hydratase (EC 4.2.-.-) OR 2-oxo-hept-3-ene-1,7-dioate hydratase
2,4-Dihydroxyhept-2-enedioate => Pyruvate + 4-Oxobutanoate (rxn01203; conditional)
  requires: 2,4-dihydroxyhept-2-ene-1,7-dioic acid aldolase (EC 4.1.2.-) OR 2,4-dihydroxyhept-2-ene-1,7-dioic acid aldolase (EC 4.1.2.52) OR Putative 2,4-dihydroxyhept-2-ene-1,7-dioic acid aldolase
NADP + HPL <=> NADPH + H+ + p-hydroxyphenylpyruvate (rxn02394; conditional)
H+ + p-hydroxyphenylpyruvate => CO2 + 4-Hydroxyphenylacetaldehyde (rxn02396; conditional)
H2O + NAD + 4-Hydroxyphenylacetaldehyde => NADH + 2 H+ + 4-Hydroxyphenylacetate (rxn01943; conditional)
NADPH + O2 + H+ + 4-Hydroxyphenylacetate => H2O + NADP + Homogentisate (rxn01822; conditional)
O2 + H+ + Homogentisate => H2O + CO2 + Gentisate aldehyde (rxn01826; conditional)
H2O + NAD + Gentisate aldehyde <=> NADH + 2 H+ + Gentisate (rxn01918; conditional)
H+ + Gentisate => CO2 + Quinol (rxn01803; conditional)
p-hydroxyphenylpyruvate <=> 4-Hydroxy-enol-phenylpyruvate (rxn02397; conditional)
NAD + 3-(3,4-Dihydroxyphenyl)lactate <=> NADH + H+ + 3-(3,4-Dihydroxyphenyl)pyruvate (rxn02419; conditional)
2-Oxoglutarate + L-Dopa <=> L-Glutamate + 3-(3,4-Dihydroxyphenyl)pyruvate (rxn01496; conditional)
L-Glutamate + 4-Hydroxyphenylacetyl-CoA => CoA + 2 H+ + p-Hydroxyphenylacetylglutamate (rxn03267; conditional)
Caffeoyl-CoA + 3-(3,4-Dihydroxyphenyl)lactate => CoA + Rosmarinate (rxn02420; conditional)
L-Dopachrome <=> DHICA (rxn02610; conditional)
H+ + L-Dopachrome => CO2 + DHI (rxn02611; gapfilling)
O2 + 2 DHI => 2 H2O + 2 Indole-5,6-quinone (rxn03337; conditional)
S-Adenosyl-L-methionine + N-Methyltyramine <=> S-Adenosyl-homocysteine + H+ + Hordenine (rxn02771; conditional)
2-Hydroxyhepta-2,4-dienedioate => 2-Oxohept-3-enedioate (rxn02885; conditional)
  requires: 2-hydroxyhepta-2,4-diene-1,7-dioate isomerase (EC 5.3.3.-)
NAD + Tyrosol <=> NADH + H+ + 4-Hydroxyphenylacetaldehyde (rxn02996; conditional)
H2O + NADP + 4-Hydroxyphenylacetaldehyde <=> NADPH + 2 H+ + 4-Hydroxyphenylacetate (rxn01944; conditional)
NADH + O2 + H+ + 4-Hydroxyphenylacetate => H2O + NAD + Homoprotocatechuate (rxn01945; conditional)
  requires: 4-hydroxyphenylacetate 3-monooxygenase (EC 1.14.13.3)
S-Adenosyl-L-methionine + Homoprotocatechuate <=> S-Adenosyl-homocysteine + H+ + Homovanillate (rxn02367; conditional)
NAD + 4-(L-Alanin-3-yl)-2-hydroxy-cis,cis-muconate 6-semialdehyde <=> NADH + H+ + Stizolobate (rxn03153; conditional)
NADPH + H+ + Stizolobate <=> NADP + 4-(L-Alanin-3-yl)-2-hydroxy-cis,cis-muconate 6-semialdehyde (rxn03154; conditional)
NAD + 5-(L-Alanin-3-yl)-2-hydroxy-cis,cis-muconate 6-semialdehyde <=> NADH + H+ + Stizolobinate (rxn03155; conditional)
NADPH + H+ + Stizolobinate <=> NADP + 5-(L-Alanin-3-yl)-2-hydroxy-cis,cis-muconate 6-semialdehyde (rxn03156; conditional)
NAD + 3,4-Dihydroxyphenylethyleneglycol <=> NADH + H+ + 3,4-Dihydroxymandelaldehyde (rxn03333; conditional)
H2O + NAD + 3,4-Dihydroxymandelaldehyde <=> NADH + 2 H+ + Dihydroxymandelic acid (rxn03335; conditional)
S-Adenosyl-L-methionine + Dihydroxymandelic acid <=> S-Adenosyl-homocysteine + H+ + Vanillylmandelic acid (rxn03339; conditional)
S-Adenosyl-L-methionine + 3,4-Dihydroxyphenylethyleneglycol <=> S-Adenosyl-homocysteine + H+ + 3-Methoxy-4-hydroxyphenylethyleneglycol (rxn03334; conditional)
NADH + O2 + 4-Chlorophenylacetate => NAD + Cl- + Homoprotocatechuate (rxn06359; conditional)
H+ + L-Diiodotyrosine + HI <=> I2 + 3-Iodo-L-tyrosine (rxn06542; conditional)
H2O2 + L-Diiodotyrosine + 3-Iodo-L-tyrosine <=> 2 H2O + Dehydroalanine + T3 (rxn02779; conditional)
UDP-glucose + Tyrosol <=> UDP + Salidroside (rxn11646; conditional)
O2 + 2 L-Tyrosine => 2 L-Dopa (rxn00024; conditional)
O2 + 2 L-Dopa => 2 H2O + 2 Dopaquinone (rxn00036; conditional)
Dopaquinone <=> H+ + Leucodopachrome (rxn11972; gapfilling)
L-Dopa + L-Dopachrome <=> Dopaquinone + Leucodopachrome (rxn02609; gapfilling)
H2O + L-Tyrosine <=> NH3 + Pyruvate + Phenol (rxn00521; conditional)
O2 + 2 H+ + L-Tyrosine => H2O + L-Dopa (rxn00524; conditional)
  requires: Tyrosinase (EC 1.14.18.1) (Monophenol monooxygenase) AND Tyrosinase (EC 1.14.18.1)
O2 + L-Dopa => H+ + 4-(L-Alanin-3-yl)-2-hydroxy-cis,cis-muconate 6-semialdehyde (rxn01494; conditional)
H+ + L-Tyrosine => CO2 + Tyramine (rxn00529; conditional)
  requires: Aromatic-L-amino-acid decarboxylase (EC 4.1.1.28) OR L-tyrosine decarboxylase (EC 4.1.1.25)
H2O + O2 + Tyramine => NH3 + H2O2 + 4-Hydroxyphenylacetaldehyde (rxn01715; conditional)
  requires: Monoamine oxidase (1.4.3.4)
L-Tyrosine <=> beta-Tyrosine (rxn00531; conditional)
H2O + 3-Fumarylpyruvate <=> Pyruvate + H+ + Fumarate (rxn00801; conditional)
O2 + L-Tyrosine + Tetrahydrobiopterin => H2O + Dihydrobiopterin + L-Dopa (rxn01326; conditional)
O2 + L-Dopa => H+ + 5-(L-Alanin-3-yl)-2-hydroxy-cis,cis-muconate 6-semialdehyde (rxn01495; conditional)
O2 + L-Tyrosine => H2O + Dopaquinone (rxn01497; conditional)
H+ + L-Dopa => CO2 + Dopamine (rxn01499; conditional)
  requires: Aromatic-L-amino-acid decarboxylase (EC 4.1.1.28)
O2 + L-Ascorbate + Dopamine => H2O + Dehydroascorbate + Arterenol (rxn01839; conditional)
H2O + O2 + Arterenol => NH3 + H2O2 + 3,4-Dihydroxymandelaldehyde (rxn01836; conditional)
H2O + NADP + 3,4-Dihydroxymandelaldehyde <=> NADPH + 2 H+ + Dihydroxymandelic acid (rxn03336; conditional)
S-Adenosyl-L-methionine + Tyramine <=> S-Adenosyl-homocysteine + H+ + N-Methyltyramine (rxn01717; conditional)
S-Adenosyl-L-methionine + Arterenol <=> S-Adenosyl-homocysteine + H+ + L-Adrenaline (rxn01837; conditional)
H2O + O2 + L-Adrenaline => H2O2 + Methanamine + 3,4-Dihydroxymandelaldehyde (rxn02087; conditional)
S-Adenosyl-L-methionine + Arterenol <=> S-Adenosyl-homocysteine + H+ + L-Normetanephrine (rxn01838; conditional)
H2O + O2 + L-Normetanephrine => NH3 + H2O2 + 3-Methoxy-4-hydroxyphenylglycolaldehyde (rxn03345; conditional)
H2O + NAD + 3-Methoxy-4-hydroxyphenylglycolaldehyde <=> NADH + 2 H+ + Vanillylmandelic acid (rxn03343; conditional)
O2 + Gentisate => H+ + Maleylpyruvate (rxn01919; conditional)
Maleylpyruvate <=> 3-Fumarylpyruvate (rxn02728; conditional)
H2O + O2 + Gentisate aldehyde => H2O2 + H+ + Gentisate (rxn01920; conditional)
ATP + CoA + 4-Hydroxyphenylacetate => PPi + AMP + 4-Hydroxyphenylacetyl-CoA (rxn01946; conditional)
Glycine + 4-Hydroxyphenylacetyl-CoA => CoA + 2 H+ + p-Hydroxyphenylacetylglycine (rxn03268; conditional)
S-Adenosyl-L-methionine + L-Adrenaline <=> S-Adenosyl-homocysteine + H+ + L-Metanephrine (rxn02088; conditional)
H2O + O2 + L-Metanephrine => H2O2 + Methanamine + 3-Methoxy-4-hydroxyphenylglycolaldehyde (rxn03346; conditional)
H2O + NADP + 3-Methoxy-4-hydroxyphenylglycolaldehyde <=> NADPH + 2 H+ + Vanillylmandelic acid (rxn03344; conditional)
H2O + NAD + Protocatechuatealdehyde <=> NADH + 2 H+ + Homoprotocatechuate (rxn02364; conditional)
H2O + NADP + Protocatechuatealdehyde <=> NADPH + 2 H+ + Homoprotocatechuate (rxn02365; conditional)
H2O + O2 + Dopamine => NH3 + H2O2 + Protocatechuatealdehyde (rxn02993; conditional)
S-Adenosyl-L-methionine + Dopamine <=> S-Adenosyl-homocysteine + H+ + 3-Methoxytyramine (rxn02994; conditional)
H2O + O2 + 3-Methoxytyramine => NH3 + H2O2 + 3-Methoxy-4-hydroxyphenylacetaldehyde (rxn03342; conditional)
H2O + NAD + 3-Methoxy-4-hydroxyphenylacetaldehyde <=> NADH + 2 H+ + Homovanillate (rxn03340; conditional)
H2O + NADP + 5-Carboxymethyl-2-hydroxymuconic semialdehyde <=> NADPH + 2 H+ + 5-Carboxymethyl-2-hydroxymuconate (rxn03056; conditional)
H2O + NADP + 3-Methoxy-4-hydroxyphenylacetaldehyde <=> NADPH + 2 H+ + Homovanillate (rxn03341; conditional)
H+ + 3-Iodo-L-tyrosine + HI <=> L-Tyrosine + I2 (rxn06409; conditional)
NADH + H+ + L-Dopa <=> NAD + NH3 + Dihydrocaffeic acid (rxn14069; conditional)